Different contrast groups activated “Plant-pathogen interaction pathway” and “MAPK signaling pathway – plant”
Synergistic alleviation effects of salt-tolerant plant growth-promoting rhizobacteria and hydrogen-rich water on salt stress in Pennisetum giganteum
. Shaohua Chu, et al. Front Plant Sci. 2025;16(NA). PMC12605088, F7

Different contrast groups activated “Plant-pathogen interaction pathway” and “MAPK signaling pathway – plant”. (a) “MAPK signaling pathway – plant” Ca2+-CaM4 dependent signal pathway, (b) “Plant-pathogen interaction” Ca2+-dependent signal pathway, (c) “Plant-pathogen interaction” LRR receptor-like serine/threonine protein kinase (FLS2) initiated mitogen-activated protein kinase signaling pathway, (d) “MAPK signaling pathway – plant” MPK3/6 signal pathway
